Reaction: (9Z,12Z)-octadecadienoate [side 1] = (9Z,12Z)-octadecadienoate [side 2]
Mass and charge balanced. Transport between compartments.
Compounds:
- (9Z,12Z)-octadecadienoate (MNXM1108069; chebi:30245), C18H31O2, charge -1, SMILES CCCCC/C=C\C/C=C\CCCCCCCC(=O)[O-]

The same reaction in each source database:
- BiGG: Linoleic acid (all cis C18:2) n-6 [model boundary] = Linoleic acid (all cis C18:2) n-6 [extracellular]
- BiGG: Octadecadienoate  n C182  C18H31O2 [model boundary] = Octadecadienoate  n C182  C18H31O2 [extracellular]
- BiGG: Linoleic acid (all cis C18:2) n-6 [cytosol] = Linoleic acid (all cis C18:2) n-6 [extracellular]
- BiGG: Linoleic acid (all cis C18:2) n-6 [periplasm] = Linoleic acid (all cis C18:2) n-6 [extracellular]
- BiGG: Linoleic acid (all cis C18:2) n-6 [chloroplast] = Linoleic acid (all cis C18:2) n-6 [cytosol]
- BiGG: Octadecadienoate  n C182  C18H31O2 [cytosol] = Octadecadienoate  n C182  C18H31O2 [extracellular]
- BiGG: Linoleic acid (all cis C18:2) n-6 [model boundary] = Linoleic acid (all cis C18:2) n-6 [cytosol]
- BiGG: Linoleic acid (all cis C18:2) n-6 [endoplasmic reticulum] = Linoleic acid (all cis C18:2) n-6 [lysosome]
- BiGG: Linoleic acid (all cis C18:2) n-6 [cytosol] = Linoleic acid (all cis C18:2) n-6 [lysosome]
- Rhea: (9Z,12Z)-octadecadienoate(out) = (9Z,12Z)-octadecadienoate(in)
- ModelSEED: Linoleate [inside] = Linoleate [outside]
- ModelSEED: Linoleate [outside] = Linoleate [inside]
- VMH: linoleate [extracellular] => linoleate [cytosol]
- VMH: linoleate [lysosome] => linoleate [endoplasmic reticulum]
- VMH: linoleate [lysosome] => linoleate [cytosol]

Names: Linoleic acid (all cis C18:2) exchange; Octadecynoate n C182 exchange; Linoleic acid (n-C18:2) transport in via diffusion; Linoleic acid n C182 transport periplasm; Linoleic acid transport, chloroplast; Octadecynoate n C182 transport in via uniport; Sink lnlc; Vesicular transport; TR_met952_c_x; TR_met952_c_r; TR_met952_c_p; TRANS-RXNAVI-26408.ce.brachyexp.LINOLEIC_ACID_LINOLEIC_ACID

Source identifiers: BiGG EX_lnlc_e, BiGG EX_ocdcya_e, BiGG LNLCt, BiGG LNLCtexi, BiGG LNLCth, BiGG OCDCYAt, BiGG SK_lnlc_c, BiGG r0986, BiGG r0987, Rhea 45264, ModelSEED rxn33504, ModelSEED rxn33505, ModelSEED rxn33506, ModelSEED rxn39014, VMH LNLCt, VMH r0986, VMH r0987
MetaNetX MNXR101107
